Reaction: (R)-3-Ureidoisobutyrate (MNXM1363399) = (R)-5,6-Dihydrothymine (MNXM1372218) + H2O (WATER)
Mass and charge balanced.

The same reaction in each source database:
- KEGG: (R)-5,6-Dihydrothymine + H2O <=> (R)-3-Ureidoisobutyrate

Names: (R)-5,6-dihydrothymine amidohydrolase; dihydropyrimidinase
EC numbers: 3.5.2.2 (dihydropyrimidinase)
Source identifiers: KEGG R03055
MetaNetX MNXR198933
